MNXR185334: xyloglucan-specific endo-beta-1,4-glucanase

Reaction: Xyloglucan (MNXM737856) + H2O (WATER) = XLFG xyloglucan oligosaccharide (MNXM89194) + XXFG xyloglucan oligosaccharide (MNXM89202) + XLXG xyloglucan oligosaccharide (MNXM9239)
Not balanced or not checked.
Compounds:
- Xyloglucan (MNXM737856; seedM:cpd28355), C39H61O33*5, charge 0, SMILES [*]O[C@@H]1O[C@H](CO)[C@@H](O[C@@H]2O[C@H](CO[C@H]3OC[C@@H](O)[C@H](O)[C@H]3O[*])[C@@H](O[C@@H]3O[C@H](CO[C@H]4OC[C@@H](O)[C@H](O)[C@H]4O[*])[C@@H](O[C@@H]4O[C@H](CO[C@H]5OC[C@@H](O)[C@H](O)[C@H]5O[*])[C@@H](O[*])[C@H](O)[C@H]4O)[C@H](O)[C@H]3O)[C@H](O)[C@H]2O)[C@H](O)[C@H]1O
- H2O (WATER; mnx:WATER), H2O, charge 0, SMILES [H]O[H]
- XLFG xyloglucan oligosaccharide (MNXM89194; metacycM:CPD-13417), C57H96O47, charge 0, SMILES C[C@H]1O[C@@H](O[C@H]2[C@H](O[C@H]3[C@@H](OC[C@H]4O[C@@H](O[C@H]5[C@H](O)[C@@H](O)C(O)O[C@@H]5CO)[C@H](O)[C@@H](O)[C@@H]4O[C@@H]4O[C@H](CO[C@H]5OC[C@@H](O)[C@H](O)[C@H]5O[C@@H]5O[C@H](CO)[C@H](O)[C@H](O)[C@H]5O)[C@@H](O[C@@H]5O[C@H](CO[C@H]6OC[C@@H](O)[C@H](O)[C@H]6O)[C@@H](O)[C@H](O)[C@H]5O)[C@H](O)[C@H]4O)OC[C@@H](O)[C@@H]3O)O[C@H](CO)[C@H](O)[C@@H]2O)[C@H](O)[C@@H](O)[C@H]1O
- XXFG xyloglucan oligosaccharide (MNXM89202; metacycM:CPD-13418), C51H86O42, charge 0, SMILES C[C@H]1O[C@@H](O[C@H]2[C@H](O[C@H]3[C@@H](OC[C@H]4O[C@@H](O[C@H]5[C@H](O)[C@@H](O)C(O)O[C@@H]5CO)[C@H](O)[C@@H](O)[C@@H]4O[C@@H]4O[C@H](CO[C@H]5OC[C@@H](O)[C@H](O)[C@H]5O)[C@@H](O[C@@H]5O[C@H](CO[C@H]6OC[C@@H](O)[C@H](O)[C@H]6O)[C@@H](O)[C@H](O)[C@H]5O)[C@H](O)[C@H]4O)OC[C@@H](O)[C@@H]3O)O[C@H](CO)[C@H](O)[C@@H]2O)[C@H](O)[C@@H](O)[C@H]1O
- XLXG xyloglucan oligosaccharide (MNXM9239; metacycM:CPD-13377), C45H76O38, charge 0, SMILES OC[C@H]1O[C@@H](O[C@H]2[C@@H](OC[C@H]3O[C@@H](O[C@H]4[C@H](O)[C@@H](O)[C@H](O[C@H]5[C@H](O)[C@@H](O)C(O)O[C@@H]5CO)O[C@@H]4CO[C@H]4OC[C@@H](O)[C@H](O)[C@H]4O)[C@H](O)[C@@H](O)[C@@H]3O[C@@H]3O[C@H](CO[C@H]4OC[C@@H](O)[C@H](O)[C@H]4O)[C@@H](O)[C@H](O)[C@H]3O)OC[C@@H](O)[C@@H]2O)[C@H](O)[C@@H](O)[C@H]1O
EC numbers: 3.2.1.151 (xyloglucan-specific endo-beta-1,4-glucanase)

The same reaction in each source database:
- ModelSEED rxn43726: H2O + Xyloglucan = XLXG xyloglucan oligosaccharide + XLFG xyloglucan oligosaccharide + XXFG xyloglucan oligosaccharide
